Organism: Paraburkholderia phytofirmans (strain DSM 17436 / LMG 22146 / PsJN) (Burkholderia phytofirmans)

Sub-pathway: ADP-L-glycero-beta-D-manno-heptose from D-glycero-beta-D-manno-heptose 7-phosphate
Step 4 of 4: ADP-L-glycero-D-manno-heptose-6-epimerase, gene hldD (Bphyt_2995), UniProt B2T625, EC 5.1.3.20
  ADP-D-glycero-beta-D-manno-heptose = ADP-L-glycero-beta-D-manno-heptose [RHEA:17577]
  Cofactors: NADP(+)
  Evidence for the pathway: by sequence model

Pathway: ADP-L-glycero-beta-D-manno-heptose biosynthesis (nucleotide-sugar biosynthesis) in Paraburkholderia phytofirmans (strain DSM 17436 / LMG 22146 / PsJN) (Burkholderia phytofirmans).
